MNXR185887: reaction in the MetaNetX namespace

Reaction: GDP (MNXM1103285) = GDP-alpha-D-mannose (MNXM1104188) + Man-13-Man-12-Man-12-Man-Proteins (MNXM744376)
Not balanced or not checked.
Compounds:
- GDP (MNXM1103285; chebi:58189), C10H12N5O11P2, charge -3, SMILES NC1=NC2=C(N=CN2[C@@H]2O[C@H](COP(=O)([O-])OP(=O)([O-])[O-])[C@@H](O)[C@H]2O)C(=O)N1
- GDP-alpha-D-mannose (MNXM1104188; chebi:57527), C16H23N5O16P2, charge -2, SMILES NC1=NC2=C(N=CN2[C@@H]2O[C@H](COP(=O)([O-])OP(=O)([O-])O[C@H]3O[C@H](CO)[C@@H](O)[C@H](O)[C@@H]3O)[C@@H](O)[C@H]2O)C(=O)N1
- Man-13-Man-12-Man-12-Man-Proteins (MNXM744376; seedM:cpd37191), C27H45NO22*3, charge 1, SMILES [*][NH2+][C@H](C([*])=O)C([*])O[C@H]1O[C@H](CO)[C@@H](O)[C@H](O)[C@@H]1O[C@H]1O[C@H](CO)[C@@H](O)[C@H](O)[C@@H]1O[C@H]1O[C@H](CO)[C@@H](O)[C@H](O[C@H]2O[C@H](CO)[C@@H](O)[C@H](O)[C@@H]2O)[C@@H]1O

The same reaction in each source database:
- ModelSEED rxn44703: GDP-mannose + Man-13-Man-12-Man-12-Man-Proteins = GDP + H+
